Thermodynamics of the reactions of phosphoenolpyruvate mutase (EC 5.4.2.9), NIST TECRDB

phosphoenolpyruvate(aq) = 3-phosphonopyruvate(aq)
  96KIM/DUN Method: spectrophotometry.
  - K' 0.0008, T 298.15 K, pH 7.5, rating B